# ACKR3-AVPR1A-CXCR4 complex

Organism: Homo sapiens
Source: CORUM
Cell line: HEK293T cells
Purification: bioluminescence resonance energy transfer
Reference: PMID 34032285

The study provides evidence that chemokine (C-X-C motif) receptor 4, atypical chemokine receptor 3, alpha-1a-adrenoceptor, and arginine vasopressin receptor 1A form hetero-oligomers composed of 2-4 different protomers. Hetero-oligomerization per se and ligand binding to individual protomers regulate agonist-induced coupling to the signaling transducers of interacting receptor partners. The findings support the concept that receptor hetero-oligomers form supramolecular machineries with molecular signaling properties distinct from the individual protomers. These findings provide a mechanism for the phenomenon of context-dependent receptor function (PMID: 34032285).

Subunits (3):
- AVPR1A (arginine vasopressin receptor 1A): Vasopressin V1a receptor
- ACKR3 (atypical chemokine receptor 3): Atypical chemokine receptor 3
- CXCR4 (C-X-C motif chemokine receptor 4): C-X-C chemokine receptor type 4

Functions: G protein-coupled receptor signaling pathway; chemokine-mediated signaling pathway
